Reaction: 5,6,7,8-Tetrahydro-2-naphthoic acid <=> cis-2-Carboxycyclohexyl-acetic acid
KEGG reaction R06900

Equation:
5,6,7,8-Tetrahydro-2-naphthoic acid <=> cis-2-Carboxycyclohexyl-acetic acid

Compounds:
* 5,6,7,8-Tetrahydro-2-naphthoic acid (C14111, C11H12O2)
* cis-2-Carboxycyclohexyl-acetic acid (C14112, C9H14O4)

Substrate-product pairs:
* 5,6,7,8-Tetrahydro-2-naphthoic acid / cis-2-Carboxycyclohexyl-acetic acid (RC02509)

Pathways:
* Naphthalene degradation (map00626)
* Microbial metabolism in diverse environments (map01120)

Comment:
* unclear reaction
